Level of organisation: Cellular
Cell type: eukaryotic cell
Component: process response to wounding (GO:0009611), object Mitochondrial deoxyribonucleic acid (FMA:67199), action functional change
Upstream events: Overwhelmed, Mitochondrial DNA repair mechanisms
Downstream events: Accelerated, Aging

Name: Accumulation, Damaged mitochondrial DNA
Key event 570, AOP-Wiki

Part of:
- Nicotinic acetylcholine receptor activation contributes to accumulation of damaged mitochondrial DNA and leads to colony loss/failure (AOP 80, as key event)